Action of Hedgehog Pathway Inhibitors
Therapeutic Advances in Advanced Basal Cell Carcinoma. Samer Alkassis, et al. Cancers (Basel). 2024 Sep;16(17). PMC11394629, F2

Mechanism of Action of Hedgehog Pathway Inhibitors. Hedgehog inhibitors bind to and inhibit SMO, allowing SUFU to bind to GLI1 which blocks its translocation to the nucleus. GLI: Glioma-associated oncogene, Shh: Hedgehog, HHI: Hedgehog Pathway Inhibitor, PTCH1: PATCHED1, SMO: Smoothened protein, SUFU: Suppressor of Fused. Adapted from (Hedgehog Signaling Pathway), by BioRender (2024)

Automatic matches of the figure's words to Homo sapiens gene names (unchecked): SHH, SMO, SUFU, GLI1
